ModelSEED biochemistry: EC 1.7.99

28 reactions.

rxn42749 | 4-hydroxylamino-2,6-dinitrotoluene hydroxylaminoreductase | H+ + 4-Hydroxylamino-2,6-dinitrotoluene + Donor-H2 <=> H2O + 4-Amino-2,6-dinitrotoluene + Acceptor | EC 1.7.99.-; MetaCyc RXN-9750; not balanced as written (CPDFORMERROR)
rxn05799 | ammonia:acceptor oxidoreductase | H2O + NH3 + A <=> Hydroxylamine + AH2 | EC 1.7.99.1; KEGG R00284; also called Ammonia:(acceptor) oxidoreductase; not balanced as written (MI:H:-3/N:-1/R:-1|CI:-1)
rxn19915 | hydroxylamine reductase | H2O + NH3 + Acceptor <=> Hydroxylamine + Donor-H2 | EC 1.7.99.1; MetaCyc HYDROXYLAMINE-REDUCTASE-RXN; also called ammonia:(acceptor) oxidoreductase; ammonia:acceptor oxidoreductase; hydroxylamine (acceptor) reductase; not balanced as written (CPDFORMERROR)
rxn00820 | Nitrite:(acceptor) oxidoreductase | Nitrite + Cytochrome c3+ <=> Cytochrome c2+ + Nitrate | EC 1.7.99.4; not balanced as written (MI:O:1|CI:-1)
rxn05748 | nitrate reductase | H+ [outside] + Nitrate [inside] + mql7 [inside] <=> H2O [inside] + Nitrite [inside] + Menaquinone 7 [inside] | EC 1.7.99.4; not balanced as written (MI:C:25/H:42)
rxn05896 | Nitrite:(acceptor) oxidoreductase | Nitrite + A <=> Nitrate + AH2 | EC 1.7.99.4; not balanced as written (MI:H:-1/N:-1/O:1/R:-1|CI:-1)
rxn06110 | Nitrite:(acceptor) oxidoreductase | H+ + Nitrate + QH2 <=> H2O + Nitrite + Q | EC 1.7.99.4; KEGG R02165
rxn09000 | Nitrate reductase (Ubiquinol-8) | H+ [inside] + Nitrate [inside] + Ubiquinol-8 [outside] <=> H2O [inside] + Nitrite [inside] + Ubiquinone-8 [outside] | EC 1.7.99.4; BiGG NO3R1bpp, NO3R1e
rxn09001 | Nitrate reductase (Ubiquinol-8) (periplasm) | H+ [outside] + Nitrate [inside] + Ubiquinol-8 [inside] <=> H2O [inside] + Nitrite [inside] + Ubiquinone-8 [inside] | EC 1.7.99.4; BiGG NO3R1, NO3R1pp; also called Nitrate reductase (Ubiquinol-8)
rxn09002 | Nitrate reductase (Menaquinol-8) (periplasm) | H+ [inside] + Nitrate [inside] + Menaquinol 8 [outside] => H2O [inside] + Nitrite [inside] + Menaquinone 8 [outside] | EC 1.7.99.4; BiGG NO3R2bpp, NO3R2e; also called Nitrate reductase (Menaquinol-8)
rxn10120 | Nitrate reductase (Ubiquinol-8) | H+ [outside] + Nitrate [inside] + Ubiquinol-8 [inside] <=> H2O [inside] + Nitrite [inside] + Ubiquinone-8 [inside] | EC 1.7.99.4; BiGG NO3R1, NO3R1pp; obsolete duplicate of rxn09001
rxn12296 | Nitrite:(acceptor) oxidoreductase | H+ + Nitrate + QH2 <=> H2O + Nitrite + Q | EC 1.7.99.4; KEGG R02165; obsolete duplicate of rxn06110
rxn13732 | nitrate reductase | H+ [inside] + Nitrate [inside] + mql7 [outside] <=> H2O [inside] + Nitrite [inside] + Menaquinone 7 [outside] | EC 1.7.99.4; BiGG NTR4; not balanced as written (MI:C:25/H:42)
rxn13733 | nitrate reductase (methylmenaquinone-7) | H+ [inside] + Nitrate [inside] + methymenaquinol 7 [outside] <=> H2O [inside] + Nitrite [inside] + methylmenaquinone 7 [outside] | EC 1.7.99.4; BiGG NTR5
rxn14173 | nitrite:(acceptor) oxidoreductase | H2O + Nitrite + 2 Cytochrome c3+ <=> H+ + 2 Cytochrome c2+ + Nitrate | EC 1.7.99.4; KEGG R01106
rxn14358 | nitrite:acceptor oxidoreductase | H2O + Nitrite + A <=> Nitrate + AH2 | EC 1.7.99.4; KEGG R00798; not balanced as written (MI:H:-3/N:-1/R:-1|CI:-1)
rxn20280 | respiratory nitrate reductase | H2O + Nitrite + Acceptor <=> Nitrate + Donor-H2 | EC 1.7.99.4; MetaCyc NITRATREDUCT-RXN; also called nitrate reductase; nitrate reductase (acceptor); nitrite:(acceptor) oxidoreductase; nitrite:acceptor oxidoreductase; not balanced as written (CPDFORMERROR)
rxn20281 | respiratory nitrate reductase | H2O + Nitrite + Acceptor <=> Nitrate + Donor-H2 | EC 1.7.99.4; MetaCyc NITRATREDUCT-RXN; also called nitrate reductase; nitrate reductase (acceptor); nitrite:(acceptor) oxidoreductase; nitrite:acceptor oxidoreductase; not balanced as written (CPDFORMERROR); obsolete duplicate of rxn20280
rxn30501 | Nitrate reductase (Ubiquinol-8) | H+ [inside] + Nitrate [inside] + Ubiquinol-8 [outside] <=> H2O [inside] + Nitrite [inside] + Ubiquinone-8 [outside] | EC 1.7.99.4; BiGG NO3R1bpp, NO3R1e; obsolete duplicate of rxn09000
rxn30502 | Nitrate reductase (Menaquinol-8) | H+ [inside] + Nitrate [inside] + Menaquinol 8 [outside] => H2O [inside] + Nitrite [inside] + Menaquinone 8 [outside] | EC 1.7.99.4; BiGG NO3R2bpp, NO3R2e; obsolete duplicate of rxn09002
rxn11937 | Nitrogen:(NAD) oxidoreductase (N2O-forming) | NADH + H+ + Nitrous oxide => H2O + NAD + N2 | EC 1.7.99.6
rxn28033 | Nitrous-oxide reductase | H2O + N2 + Acceptor <=> Nitrous oxide + Donor-H2 | EC 1.7.99.6; not balanced as written (CPDFORMERROR)
rxn06173 | Nitrous-oxide:(acceptor) oxidoreductase (NO-forming) | NADH + H+ + NO => H2O + NAD + Nitrous oxide | EC 1.7.99.7; not balanced as written (MI:N:1/O:1)
rxn11932 | Nitrous-oxide:(acceptor) oxidoreductase (NO-forming) | Quinol + 2 NO => H2O + Chinone + Nitrous oxide | EC 1.7.99.7
rxn04959 | hydroxylamine:acceptor oxidoreductase | H2O + H+ + Hydrazine => NH3 + Hydroxylamine | EC 1.7.99.8, 3.-.-.-; KEGG R07173; MetaCyc RXN-3461; Rhea 11928, 11929, 11930, 11931; also called hydrazine hydrolase
rxn07198 | hydrazine:acceptor oxidoreductase | Hydrazine + A <=> N2 + AH2 | EC 1.7.99.8; KEGG R07174; not balanced as written (MI:H:-4/N:-1/R:-1)
rxn17267 | HAO (ambiguous | Hydrazine + 2 Acceptor <=> N2 + 2 Donor-H2 | EC 1.7.99.8; MetaCyc 1.7.99.8-RXN; also called cf. EC 1.7.3.4 hydroxylamine oxidase); hydrazine oxidoreductase; hydrazine:acceptor oxidoreductase; not balanced as written (CPDFORMERROR)
rxn23851 | hydrazine hydrolase | H2O + H+ + Hydrazine => NH3 + Hydroxylamine | EC 1.7.99.8, 3.-.-.-; KEGG R07173; MetaCyc RXN-3461; Rhea 11928, 11929, 11930, 11931; also called hydroxylamine:acceptor oxidoreductase; obsolete duplicate of rxn04959